# Bcl6 (B cell leukemia/lymphoma 6)

Organism: Mus musculus
Source: TRRUST v2
Content: regulatory links found by sentence-based text mining and checked by hand

Activated targets (2):
- Csf1r (colony stimulating factor 1 receptor): PMID 15860730
- Myc (Myc proto-oncogene, bHLH transcription factor): PMID 24269670

Repressed targets (10):
- Prdm1 (PR domain containing 1, with ZNF domain): PMID 22406686
- Mir21a (microRNA 21a): PMID 23416424
- Cdkn1a (cyclin dependent kinase inhibitor 1A): PMID 24269670, 24586582
- Batf (basic leucine zipper transcription factor, ATF-like): PMID 24863065
- Il9 (interleukin 9): PMID 24879792
- Cdkn1b (cyclin dependent kinase inhibitor 1B): PMID 24269670
- Hdac7 (histone deacetylase 7): PMID 11929873
- Gadd45a (growth arrest and DNA-damage-inducible 45 alpha): PMID 24269670
- Bcl6 (B cell leukemia/lymphoma 6): PMID 12407182
- Cdkn2b (cyclin dependent kinase inhibitor 2B): PMID 24586582

Targets reported both ways (1):
- Gata3 (GATA binding protein 3): PMID 23053511

Targets, direction not stated (5):
- Socs2 (suppressor of cytokine signaling 2): PMID 24892698
- Tbx21 (T-box 21): PMID 19631565
- Ifng (interferon gamma): PMID 19631565
- Rorc (RAR-related orphan receptor gamma): PMID 19631565
- Il17a (interleukin 17A): PMID 19631565
